monoisoamyl-2,3-dimercaptosuccinate
Homo sapiens, Comparative Toxicogenomics Database, MeSH C091888

Monoisoamyl-2,3-dimercaptosuccinate results in decreased expression of mRNA:
- ABCG2, ACTA2, ACTC1, AFP, ALB, BAX, BMP2, CASP3, CCND1, FOXA2, GATA2, GATA4, GFAP, MSX1, NEFH, POU5F1 (PMID 19615344)

Monoisoamyl-2,3-dimercaptosuccinate results in increased expression of mRNA:
- BMP5, CD9, ENO2, NANOG, NES, NOTCH2, TP53 (PMID 19615344)

Monoisoamyl-2,3-dimercaptosuccinate affects the expression of mRNA:
- BCL2, CDH5, NEUROG3, TBXT, TUBB3 (PMID 19615344)

Interactions in context:
- monoisoamyl-2,3-dimercaptosuccinate inhibits the reaction [sodium arsenite results in decreased expression of ACTC1 mRNA] (PMID 19615344)
- monoisoamyl-2,3-dimercaptosuccinate inhibits the reaction [sodium arsenite results in decreased expression of AFP mRNA] (PMID 19615344)
- monoisoamyl-2,3-dimercaptosuccinate inhibits the reaction [sodium arsenite results in decreased expression of ALB mRNA] (PMID 19615344)
- monoisoamyl-2,3-dimercaptosuccinate inhibits the reaction [sodium arsenite results in increased expression of BAX mRNA] (PMID 19615344)
- monoisoamyl-2,3-dimercaptosuccinate inhibits the reaction [sodium arsenite results in decreased expression of BCL2 mRNA] (PMID 19615344)
- monoisoamyl-2,3-dimercaptosuccinate inhibits the reaction [sodium arsenite results in increased expression of BIRC5 protein] (PMID 32474354)
- monoisoamyl-2,3-dimercaptosuccinate inhibits the reaction [sodium arsenite results in increased activity of CASP3 protein] (PMID 23681673)
- monoisoamyl-2,3-dimercaptosuccinate inhibits the reaction [sodium arsenite results in increased expression of CASP3 mRNA] (PMID 19615344)
- monoisoamyl-2,3-dimercaptosuccinate inhibits the reaction [sodium arsenite results in increased activity of CASP9 protein] (PMID 23681673)
- monoisoamyl-2,3-dimercaptosuccinate inhibits the reaction [sodium arsenite results in decreased expression of CCND1 mRNA] (PMID 19615344)
- monoisoamyl-2,3-dimercaptosuccinate inhibits the reaction [sodium arsenite results in decreased expression of CD34 mRNA] (PMID 19615344)
- [sodium arsenite co-treated with monoisoamyl-2,3-dimercaptosuccinate] results in increased expression of CDH5 mRNA (PMID 19615344)
- monoisoamyl-2,3-dimercaptosuccinate inhibits the reaction [sodium arsenite results in decreased expression of CDK20 mRNA] (PMID 19615344)
- monoisoamyl-2,3-dimercaptosuccinate inhibits the reaction [sodium arsenite results in decreased expression of CRIPTO mRNA] (PMID 19615344)
- monoisoamyl-2,3-dimercaptosuccinate inhibits the reaction [sodium arsenite results in decreased expression of DNMT3B mRNA] (PMID 19615344)
- [sodium arsenite co-treated with monoisoamyl-2,3-dimercaptosuccinate] results in decreased expression of ENO2 mRNA (PMID 19615344)
- [sodium arsenite co-treated with monoisoamyl-2,3-dimercaptosuccinate] results in decreased expression of FOXA2 mRNA (PMID 19615344)
- [sodium arsenite co-treated with monoisoamyl-2,3-dimercaptosuccinate] results in decreased expression of GATA2 mRNA (PMID 19615344)
- [sodium arsenite co-treated with monoisoamyl-2,3-dimercaptosuccinate] results in decreased expression of GATA4 mRNA (PMID 19615344)
- [sodium arsenite co-treated with monoisoamyl-2,3-dimercaptosuccinate] results in decreased expression of MATN1 mRNA (PMID 19615344)
- monoisoamyl-2,3-dimercaptosuccinate inhibits the reaction [sodium arsenite results in increased expression of MMP9 mRNA] (PMID 32474354)
- monoisoamyl-2,3-dimercaptosuccinate inhibits the reaction [sodium arsenite results in increased expression of MMP9 protein] (PMID 32474354)
- monoisoamyl-2,3-dimercaptosuccinate inhibits the reaction [sodium arsenite results in decreased expression of MSX1 mRNA] (PMID 19615344)
- monoisoamyl-2,3-dimercaptosuccinate inhibits the reaction [sodium arsenite results in decreased expression of NANOG mRNA] (PMID 19615344)
- monoisoamyl-2,3-dimercaptosuccinate inhibits the reaction [sodium arsenite results in decreased expression of NEFH mRNA] (PMID 19615344)
- monoisoamyl-2,3-dimercaptosuccinate inhibits the reaction [sodium arsenite results in decreased expression of NES mRNA] (PMID 19615344)
- [sodium arsenite co-treated with monoisoamyl-2,3-dimercaptosuccinate] results in decreased expression of NEUROG3 mRNA (PMID 19615344)
- [sodium arsenite co-treated with monoisoamyl-2,3-dimercaptosuccinate] results in decreased expression of NODAL mRNA (PMID 19615344)
- [sodium arsenite co-treated with monoisoamyl-2,3-dimercaptosuccinate] results in decreased expression of NOTCH2 mRNA (PMID 19615344)
- monoisoamyl-2,3-dimercaptosuccinate inhibits the reaction [sodium arsenite results in decreased expression of POU5F1 mRNA] (PMID 19615344)
- monoisoamyl-2,3-dimercaptosuccinate inhibits the reaction [sodium arsenite results in decreased expression of TBXT mRNA] (PMID 19615344)
- monoisoamyl-2,3-dimercaptosuccinate inhibits the reaction [sodium arsenite results in decreased expression of TUBB3 mRNA] (PMID 19615344)

Effects on cell and tissue processes:
- monoisoamyl-2,3-dimercaptosuccinate inhibits the reaction [sodium arsenite results in increased cellular metabolic process], in Epithelial Cells, Cell Line, Tumor (PMID 32474354)
- monoisoamyl-2,3-dimercaptosuccinate inhibits the reaction [[Cacodylic Acid affects glutathione metabolic process] which results in decreased abundance of Glutathione], in Epithelial Cells, Cell Line, Tumor (PMID 32474354)
- monoisoamyl-2,3-dimercaptosuccinate inhibits the reaction [[sodium arsenite affects glutathione metabolic process] which results in decreased abundance of Glutathione], in Epithelial Cells, Cell Line, Tumor (PMID 32474354)
- monoisoamyl-2,3-dimercaptosuccinate promotes the reaction [sodium arsenite affects glutathione metabolic process], in Keratinocytes, Cell Line (PMID 23681673)
- monoisoamyl-2,3-dimercaptosuccinate promotes the reaction [[sodium arsenite affects glutathione metabolic process] which results in increased abundance of Glutathione], in Keratinocytes, Cell Line (PMID 23681673)
- monoisoamyl-2,3-dimercaptosuccinate promotes the reaction [sodium arsenite results in increased positive regulation of glutathione peroxidase activity], in Keratinocytes, Cell Line (PMID 23681673)
- monoisoamyl-2,3-dimercaptosuccinate inhibits the reaction [sodium arsenite results in increased positive regulation of superoxide dismutase activity], in Keratinocytes, Cell Line (PMID 23681673)
- monoisoamyl-2,3-dimercaptosuccinate inhibits the reaction [[Cacodylic Acid affects reactive oxygen species metabolic process] which results in increased abundance of Reactive Oxygen Species], in Epithelial Cells, Cell Line, Tumor, Intracellular Space (PMID 32474354)
- monoisoamyl-2,3-dimercaptosuccinate inhibits the reaction [[sodium arsenite affects reactive oxygen species metabolic process] which results in increased abundance of Reactive Oxygen Species], in Epithelial Cells, Cell Line, Tumor, Intracellular Space (PMID 32474354)
- monoisoamyl-2,3-dimercaptosuccinate inhibits the reaction [sodium arsenite results in increased wound healing, spreading of cells], in Epithelial Cells, Cell Line, Tumor (PMID 32474354)
